beta-nicotinamide D-riboside + H2O = D-ribose + nicotinamide + H(+)
Rhea reaction RHEA:30743

Left side:
- beta-nicotinamide D-riboside [N-ribosylnicotinamide]: CHEBI:15927; formula C11H15N2O5, charge 1; SMILES NC(=O)c1ccc[n+]([C@@H]2O[C@H](CO)[C@@H](O)[C@H]2O)c1
- H2O [water]: CHEBI:15377; formula H2O, charge 0; SMILES O
Right side:
- D-ribose [D-ribofuranose]: CHEBI:47013; formula C5H10O5, charge 0; SMILES OC[C@H]1OC(O)[C@H](O)[C@@H]1O
- nicotinamide: CHEBI:17154; formula C6H6N2O, charge 0; SMILES NC(=O)c1cccnc1
- H(+) [hydron]: CHEBI:15378; formula H, charge 1; SMILES [H+]
Reaction SMILES (left to right): NC(=O)C1=C[N+]([C@@H]2O[C@H](CO)[C@@H](O)[C@H]2O)=CC=C1.[H]O[H]>>OC[C@H]1OC(O)[C@H](O)[C@@H]1O.NC(=O)C1=CC=CN=C1.[H+]
Status: approved, chemically balanced.
Cross-references: KEGG R01273
